enabled by efcab1 Drer
Organism: Danio rerio
Type: Gene Ontology causal activity model
Gene products: clxn

Activities:
1. activity of clxn [mutant phenotype: PMID 31240264]
   part of: cilium movement [PMID 31240264]